Caption: Distinct metabolic profiles of M1 TAMs and M2 TAMs. M1 TAMs are featured by glycolysis, in which G6P is rerouted to PPP to produce NADPH. Then, ROS is generated by NOXs to eliminate pathogens and tumor cells. In M1 macrophage polarization, IDH is downregulated, while IRG1 is upregulated, leading to the production of ITA. ITA inhibits SDH, resulting in the accumulation of succinate to stabilize HIF-1α, which supports the inflammatory response. Meanwhile, L-arginine is increased in M1 TAMs due to interruption of TCA cycle, inducing the synthesis of NO. M2 TAMs are featured by a complete TCA cycle and OXPHOS, fueled by β-oxidation of fatty acids and glutaminolysis. In M2 macrophage polarization, fatty acids can be taken up by CD36 and FATP1, and then lysed by LAL, providing carbon source for FAO to drive TCA cycle and support OXPHOS. Meanwhile, IL-4 increases the uptake of glutamine in macrophages via glutamine transporters. GS and GLUL are upregulated to supply intracellular glutamine for M2 macrophage polarization. Then, glutamine is hydrolysed by glutaminase 1 to produce glutamate, which is transformed into α-KG by GLUD1, in order to fuel TCA cycle and increase FAO and OXPHOS. M2 macrophages can also promote α-KG accumulation via suppressing α-KG dehydrogenase. L-arginine can be converted by Arg-1 into L-ornithine in M2 macrophages. Then, polyamines and L-proline are generated from L-arginine to facilitate tumorigenesis. Tryptophan can be catalyzed by IDO into kynurenine, contributing to immune suppression in M2 macrophages. In response to inflammatory stimuli, glycolytic product ITA is upregulated to potentiate tumor growth by increasing OXPHOS and OXPHOS-driven ROS production. However, glycolysis inhibitor 2-DG can decrease M2 TAM polarization via an AMPK-HIF-1ɑ-dependent pathway. G6P, Glucose-6-phosphate
Paper: Focusing on the interplay between tumor-associated macrophages and tumor microenvironment: from mechanism to intervention. Hancheng Wu, et al. Theranostics. 2025;15(15). PMC12315823, F4
Pathway figure: Distinct metabolic profiles of M1 TAMs and M2 TAMs
